Curated chemical-gene interactions, Comparative Toxicogenomics Database
Organism: Rattus norvegicus

Effects on cell and tissue processes:
- the compound affects response to 5-fluorouracil, in Immune System (PMID 9768290)

Compound: mineral acids, trace elements, water, drug combination (MeSH C099452)
